Reaction: Glyceric acid 1,3-biphosphate (MNXM1364465) + L-ddCDP (MNXM164867) = L-ddCTP (MNXM168104) + 3 H(+) (MNXM1) + (2R)-3-phosphoglycerate (MNXM727604)
Mass and charge balanced.

The same reaction in each source database:
- SABIO-RK: Glycerate 1,3-bisphosphate + L-ddCDP = Glycerate 3-phosphate + L-ddCTP

Names: phosphoglycerate kinase
EC numbers: 2.7.2.3 (phosphoglycerate kinase)
Source identifiers: SABIO-RK 7162
MetaNetX MNXR144450
